NDUFV1: pathway-derived functional interactions
Reactome functional interaction network. Organism: Homo sapiens.

- NDUFV1 is acted on by [activation] COQ10A, COQ10B, HSCB, HSPA9.
- NDUFV1 is functionally linked, without direction, to [same complex, shared input] ACAD9, COA1, ECSIT, LONP1, MT-ND1, MT-ND2, MT-ND3, MT-ND4, MT-ND5, MT-ND6, NDUFA1, NDUFA10, NDUFA11, NDUFA12, NDUFA13, NDUFA2, NDUFA3, NDUFA5, NDUFA6, NDUFA7, NDUFA8, NDUFA9, NDUFAB1, NDUFAF1, NDUFAF2, NDUFAF3, NDUFAF4, NDUFAF5, NDUFAF6, NDUFAF7, NDUFB1, NDUFB10, NDUFB11, NDUFB2, NDUFB3, NDUFB4, NDUFB5, NDUFB6, NDUFB7, NDUFB8, NDUFB9, NDUFC1, NDUFC2, NDUFS1, NDUFS2, NDUFS3, NDUFS4, NDUFS5, NDUFS6, NDUFS7, NDUFS8, NDUFV2, NDUFV3, TIMMDC1, TMEM126B, TMEM186.
- NDUFV1 is functionally linked, without direction, to [shared input] NUBPL.